Organism: Paraburkholderia xenovorans (strain LB400)

Sub-pathway: chorismate from D-erythrose 4-phosphate and phosphoenolpyruvate
Step 6 of 7: 3-phosphoshikimate 1-carboxyvinyltransferase, gene aroA (Bxeno_A3429), UniProt Q13VC2, EC 2.5.1.19
  3-phosphoshikimate + phosphoenolpyruvate => 5-O-(1-carboxyvinyl)-3-phosphoshikimate + phosphate [RHEA:21256]
  Location: Cytoplasm
  Function: Catalyzes the transfer of the enolpyruvyl moiety of phosphoenolpyruvate (PEP) to the 5-hydroxyl of shikimate-3-phosphate (S3P) to produce enolpyruvyl shikimate-3-phosphate and inorganic phosphate.
  Evidence for the pathway: by sequence model
Step 7 of 7: Chorismate synthase, gene aroC (Bxeno_A3055), UniProt Q13WE6, EC 4.2.3.5
  5-O-(1-carboxyvinyl)-3-phosphoshikimate = chorismate + phosphate [RHEA:21020]
  Cofactors: FMNH2
  Evidence for the pathway: by sequence model

Pathway: chorismate biosynthesis (metabolic intermediate biosynthesis) in Paraburkholderia xenovorans (strain LB400).
